Rienksma2014 - Genome-scale constraint-based metabolic model of M.tuberculosis (BioModels MODEL1411110000): Glyoxylate and dicarboxylate metabolism
Organism: Mycobacterium tuberculosis
8 reactions and 7 genes.

1. R00479 (ICL1), EC 4.1.3.1
   Isocitrate → Succinate + Glyoxylate  (cytoplasm)
   Genes: Rv0467 or (Rv1915 and Rv1916)

2. R00472 (GLCB), EC 2.3.3.9
   Water + Acetyl-CoA + Glyoxylate → Coenzyme A + (S)-Malate  (cytoplasm)
   Genes: Rv1837c

3. R01559 (OXCOA), EC 2.8.3.2
   Succinyl-CoA + Oxalate ⇌ Succinate + Oxalyl-CoA  (cytoplasm)

4. R01908 (OXCA), EC 4.1.1.8
   Oxalyl-CoA ⇌ CO2 + Formyl-CoA  (cytoplasm)
   Genes: Rv0118c

5. R00521 (FOR), EC 3.1.2.10
   Water + Formyl-CoA → Coenzyme A + Formate  (cytoplasm)

6. R00944 (PURU), EC 3.5.1.10
   Water + 10-Formyltetrahydrofolate ⇌ Formate + Tetrahydrofolate  (cytoplasm)
   Genes: Rv2964

7. R01333 (GLYA2), EC 1.2.1.21
   Water + NAD+ + Glycolaldehyde → H+ + NADH + Glycolate  (cytoplasm)

8. R00475 (GLX), EC 1.1.3.15
   Oxygen + Glycolate → Hydrogen peroxide + Glyoxylate  (cytoplasm)
   Genes: Rv1257c